UDP-N-acetylmuramate from Fructose-6-phosphate Biosynthesis (SEED subsystem)

A scenario is the conversion of a defined substrate into a defined product. Each reaction list is pooled over the scenarios named above it and their alternative paths, so a single conversion may use only some of its reactions.

Scenarios: Fructose6P to UDP N acetylglucosamine (2 paths); UDP N acetylglucosamine to UDP N acetylmuramate
  L-Glutamine + D-fructose-6-phosphate <=> L-Glutamate + D-Glucosamine phosphate (EC 2.6.1.16)
  Acetyl-CoA + D-Glucosamine phosphate <=> CoA + H+ + N-Acetyl-D-glucosamine 6-phosphate (EC 2.3.1.4)
  N-Acetyl-D-glucosamine 6-phosphate <=> N-Acetyl-D-glucosamine1-phosphate (EC 5.4.2.3)
  UTP + H+ + N-Acetyl-D-glucosamine1-phosphate <=> PPi + UDP-N-acetylglucosamine (EC 2.7.7.23)
  UDP-N-acetylglucosamine + Phosphoenolpyruvate <=> Phosphate + UDP-N-acetylglucosamine enolpyruvate (EC 2.5.1.7)
  NADPH + H+ + UDP-N-acetylglucosamine enolpyruvate => NADP + UDP-MurNAc (EC 1.1.1.158, 1.3.1.98)
  D-Glucosamine1-phosphate <=> D-Glucosamine phosphate (EC 5.4.2.10)
  Acetyl-CoA + D-Glucosamine1-phosphate <=> CoA + H+ + N-Acetyl-D-glucosamine1-phosphate (EC 2.3.1.157)